Organism: Pseudomonas aeruginosa PAO1
Location: Cell inner membrane; Multi-pass membrane protein
General function: Involved in oxidoreductase activity, acting on NADH or NADPH
Specific function: There are 2 NADH dehydrogenases in E.coli, however only this complex is able to use dNADH (reduced nicotinamide hypoxanthine dinucleotide, deamino-NADH) and dNADH-DB (dimethoxy- 5-methyl-6-decyl-1,4-benzoquinone) as substrates

Reactions:
Ubiquinol-8 + Acceptor <=> Ubiquinone-1 + Reduced acceptor
"a menaquinone" + 4 Hydrogen ion + NADH => "a menaquinol" + NAD
4 Hydrogen ion + NADH + "a menaquinone" => NAD + "a menaquinol"
NADH + Hydrogen ion + ETR-Quinones => NAD+ + ETR-Quinols

Metabolites:
2-Demethylmenaquinol 8; 2-Demethylmenaquinone 8; Hydrogen ion; Hydroquinone; Menaquinol 8; NAD; NADH; Quinone; Ubiquinol-1; Ubiquinol-8; Ubiquinone-1; Ubiquinone-8

Gene Ontology:
Function: catalytic activity; oxidoreductase activity; oxidoreductase activity, acting on NADH or NADPH
Process: ATP synthesis coupled electron transport; cellular metabolic process; electron transport chain; generation of precursor metabolites and energy; metabolic process; oxidation reduction; respiratory electron transport chain

Protein: NADH-quinone oxidoreductase subunit K (nuoK, PA2646); also called NADH dehydrogenase I subunit K, NDH-1 subunit K, NUO11